LLGL2: pathway-derived functional interactions
Reactome functional interaction network. Organism: Homo sapiens.

LLGL2 is acted on by [expression control] EP300.